Candidate Homo sapiens genes, from OCR of the figure and alias matching: GPX4, SLC7A11, ULK1, OTUB1, DEPTOR, KEAP1, CCND1, CDK4, SPHK1, TRIM21

Caption: This schematic integrates the key signaling pathways and molecular interaction networks that regulate ferroptosis. At the center of the figure is the process of ferroptosis itself, the sensitivity of which is precisely controlled by several core proteins. The main regulatory modules include: (1) The System Xc⁻-GPX4 axis: Cystine uptake mediated by SLC7A11 is crucial for glutathione (GSH) synthesis, and GPX4 utilizes GSH to reduce lipid peroxides, representing the primary defense line against ferroptosis; (2) The pivotal role of OTUB1: The deubiquitinating enzyme OTUB1 positively regulates this system by deubiquitinating and stabilizing both SLC7A11 and c-MYC, thereby suppressing ferroptosis; (3) The Keap1-NRF2 pathway: NRF2, acting as the master regulator of the antioxidant response, upregulates the expression of multiple cytoprotective genes, including SLC7A11, upon activation; (4) mTORC1 and autophagy: mTORC1 signaling, through associated molecules like its inhibitory protein DEPTOR and the selective autophagy adapter p62, indirectly influences cellular susceptibility to ferroptosis; (5) Transcriptional regulation by c-MYC: c-MYC can promote ferroptosis by repressing the transcription of SLC7A11. The arrows and connectors in the figure clearly illustrate the complex interactions between these molecules, including activation, inhibition, ubiquitination, and deubiquitination, ultimately revealing OTUB1 as a network hub that integrates signals from multiple pathways to determine cellular fate
Paper: Targeting the OTU family: a core therapeutic strategy for reshaping the immunosuppressive microenvironment and reversing drug resistance in HCC by coordinating the autophagy-ferroptosis balance. Pengcheng Zhao, et al. Cell Death Discov. 2026;12(NA). PMC13287590, F5
Pathway figure: Core mechanisms by which OTUB1 drives drug resistance in HCC cells
